DAPI
Mus musculus, Comparative Toxicogenomics Database, MeSH C007293

DAPI results in decreased activity of protein:
- Asic5 (PMID 21828194)
